NSFL1C (Homo sapiens): relations recorded in Comparative Toxicogenomics Database
This database curates links between chemicals and genes. Its gene-to-gene pairs are inferred by rule, often only because both genes are linked to the same chemical, so the cited papers may not show a direct effect.

NSFL1C has its expression controlled by FGF2 [PMID 37664457].
NSFL1C is affected by 2-methylcholine [PMID 21179406]; Arsenic [PMID 35994080]; Bisphenol B [PMID 34186270]; FR900359 [PMID 37730182]; N(alpha)-methyl-L-tryptophan [PMID 31054353]; Resveratrol [PMID 23557933]; Vitamin E [PMID 19244175]; benzatropine [PMID 34122009]; benzo[a]pyrene [PMID 24464499, 26238291]; bisphenol A [PMID 37567409]; bisphenol F [PMID 34186270]; caffeine [PMID 35688186]; cobalt dichloride [PMID 16622835, 19376846, 24386269]; cyclosporin A [PMID 20106945, 25562108, 27989131]; cylindrospermopsin [PMID 24921660]; hydralazine [PMID 17183730]; ivermectin [PMID 32959892]; methylmercury chloride [PMID 28001369]; nickel sulfate [PMID 22714537]; quercetin [PMID 35688186]; silicon dioxide [PMID 25351596]; sodium arsenite [PMID 22714537]; temozolomide [PMID 31758290]; valproic acid [PMID 17183730, 23179753, 25979313].